# Triosephosphate isomerase (gene TPI1, UniProt P60174, HMDBP01584, locus 12p13); also called TIM, Triose-phosphate isomerase

Organism: Homo sapiens
Type: enzyme
EC: 5.3.1.1, 4.2.3.3
General function: Involved in catalytic activity
Domains: TIM (PF00121)

## Reactions
Glyceraldehyde 3-phosphate = Dihydroxyacetone phosphate (experimental data; R01015)

## Associated metabolites
Glyceraldehyde 3-phosphate; Dihydroxyacetone phosphate (PMID 17139284, 17016423, 10592235); Phosphoglycolic acid; 2-Methylpropan-2-ol (PMID 17139284, 17016423, 10592235)

## Pathways
Fanconi-bickel syndrome (SMP00572); Fructose and mannose metabolism (map00051); Fructose and mannose metabolism (map00051); Fructose intolerance, hereditary (SMP00725); Fructose-1,6-diphosphatase deficiency (SMP00562); Fructosuria (SMP00561); gluconeogenesis; Glycogen Storage Disease Type 1A (GSD1A) or Von Gierke Disease (SMP00374); Glycogenosis, Type IA. Von gierke disease (SMP00581); Glycogenosis, Type IB (SMP00573); Glycogenosis, Type IC (SMP00574); Glycogenosis, Type VII. Tarui disease (SMP00531); glycolysis; Glycolysis / Gluconeogenesis (map00010); Glycolysis / Gluconeogenesis (map00010); Glycolysis / Gluconeogenesis (map00010); Inositol phosphate metabolism (map00562); Phosphoenolpyruvate carboxykinase deficiency 1 (PEPCK1) (SMP00560); Triosephosphate isomerase (SMP00563)

## Gene Ontology
Biological process: embryo development; small molecule metabolic process; pentose-phosphate shunt; gluconeogenesis; glycolysis; glyceraldehyde-3-phosphate metabolic process
Cellular component: cytosol; nucleus
Function: isomerase activity; intramolecular oxidoreductase activity; intramolecular oxidoreductase activity, interconverting aldoses and ketoses; catalytic activity; triose-phosphate isomerase activity
Molecular function: triose-phosphate isomerase activity
Process: metabolic process

## References
PMID 14702039, PMID 15489334, PMID 19608861, PMID 18669648, PMID 19690332, PMID 17081983, PMID 17924679, PMID 18187866, PMID 16916647, PMID 19413330, PMID 17693683, PMID 9150946, PMID 9150948, PMID 9074930, PMID 19367720, PMID 16807684, PMID 6434534, PMID 2579079, PMID 4022011, PMID 8723724, PMID 2925688, PMID 8061610, PMID 16511037, PMID 18562316, PMID 2876430, PMID 1339398, PMID 8503454, PMID 8571957, PMID 9338582